MNXR170588: reaction in the MetaNetX namespace

Reaction: UDP (MNXM1102128) + H(+) (MNXM1) + calcitriol 25-O-(beta-D-glucuronide) (MNXM745757) = UDP-alpha-D-glucuronate (MNXM1104890) + calcitriol (MNXM1370932)
Mass and charge balanced.
Compounds:
- UDP (MNXM1102128; chebi:58223), C9H11N2O12P2, charge -3, SMILES O=C1C=CN([C@@H]2O[C@H](COP(=O)([O-])OP(=O)([O-])[O-])[C@@H](O)[C@H]2O)C(=O)N1
- H(+) (MNXM1; mnx:PROTON), H, charge 1, SMILES [H+]
- calcitriol 25-O-(beta-D-glucuronide) (MNXM745757; chebi:139274), C33H51O9, charge -1, SMILES C=C1/C(=C\C=C2/CCC[C@]3(C)[C@@H]([C@H](C)CCCC(C)(C)O[C@@H]4O[C@H](C(=O)[O-])[C@@H](O)[C@H](O)[C@H]4O)CC[C@@H]23)C[C@@H](O)C[C@@H]1O
- UDP-alpha-D-glucuronate (MNXM1104890; chebi:58052), C15H19N2O18P2, charge -3, SMILES O=C1C=CN([C@@H]2O[C@H](COP(=O)([O-])OP(=O)([O-])O[C@H]3O[C@H](C(=O)[O-])[C@@H](O)[C@H](O)[C@H]3O)[C@@H](O)[C@H]2O)C(=O)N1
- calcitriol (MNXM1370932; chebi:17823), C27H44O3, charge 0, SMILES C=C1/C(=C\C=C2/CCC[C@]3(C)[C@@H]([C@H](C)CCCC(C)(C)O)CC[C@@H]23)C[C@@H](O)C[C@@H]1O

The same reaction in each source database:
- Rhea 55836: calcitriol + UDP-alpha-D-glucuronate = calcitriol 25-O-(beta-D-glucuronide) + UDP + H(+)
